L-Glutamine + D-Fructose 6-phosphate = L-Glutamic acid + D-Glucosamine 6-phosphate ( Aminosugars metabolism )

Organism: Homo sapiens
Source: INOH (Pathway Commons 12) MI0020472

Steps:

Step 1. Transference
Reaction: D-Glucosamine 6-phosphate + L-Glutamic acid <=> D-Fructose 6-phosphate + L-Glutamine
Compartment: cell
Enzyme or catalyst: GFPT2 | GFPT1
Follows, from another pathway: D-Glucosamine 6-phosphate + H2O = D-Fructose 6-phosphate + NH3 ( Aminosugars metabolism )

Genes (2): GFPT1, GFPT2